nfaA
Dictyostelium discoideum, Gene Ontology annotations (dictyBase)

Regulator gene: DDB_G0271750, Ras GTPase activation domain-containing protein

Regulated targets (2):
- rasG (P15064), Ras GTPase: target of GTPase activator activity, mutant phenotype, during or as part of response to cAMP, PMID 18948008
- rasB (P32252), Ras GTPase: target of GTPase activator activity, mutant phenotype, during or as part of response to cAMP, PMID 18948008
